An enzyme class
Reactions measured:
- NADH + H+ + 3-Methyl-2-oxopentanoate <-> NAD+ + D-2-Hydroxy-3-methylpentanoate
- NADH + H+ + 4-Methyl-2-oxopentanoate <-> NAD+ + D-2-Hydroxyisocaproate
- NADH + H+ + 2-Oxobutyrate <-> NAD+ + D-2-Hydroxybutyrate

EC 1.1.1.345, D-2-hydroxyacid dehydrogenase (NAD+) (SABIO-RK enzyme)
Class: Oxidoreductases > Acting on the CH-OH group of donors > With NAD(+) or NADP(+) as acceptor